Curated chemical-gene interactions, Comparative Toxicogenomics Database
Organism: Mus musculus

Effects on cell and tissue processes:
- [Dronabinol affects lipid metabolic process] which results in increased abundance of the compound, in Mesencephalon (PMID 29408467)
- [Dronabinol affects lipid metabolic process] which results in increased abundance of the compound, in Brain Stem (PMID 29408467)

Compound: N-oleoylmethionine (MeSH C036831)
